Curated chemical-gene interactions, Comparative Toxicogenomics Database
Organism: Mus musculus

The compound results in decreased activity of protein:
- Glud1 (PMID 26639393)

Interactions in context:
- the compound inhibits the reaction [[GLUD1 protein co-treated with Ketoglutaric Acids co-treated with NADP co-treated with Aminooxyacetic Acid] affects the reaction [Carbon Tetrachloride affects the abundance of Ammonia]] (PMID 26639393)

Effects on cell and tissue processes:
- the compound inhibits the reaction [Carbon Tetrachloride results in increased glutamate biosynthetic process], in Hepatocytes, Cells, Cultured (PMID 26639393)

Compound: dipicolinic acid (MeSH C004860)
